A drug

[Properties]
  Formula: C25H17F2N5O3S
  Exact mass: 505.1020
  Mol weight: 505.50

[Efficacy]
  Antineoplastic, Phosphatidylinositol 3-kinase inhibitor

[Targets]
  PIK3C
  MTOR

[Pathways of the targets]
  PI3K-Akt signaling pathway (hsa04151)
  Pathways in cancer (hsa05200)

[Class]
  Antineoplastic
  DG03139  PI3K inhibitor

This drug is Omipalisib (USAN/INN).
KEGG drug D10718

[Classification]
  Drug groups > Antineoplastic > DG03139  PI3K inhibitor
  Target-based classification of drugs > Protein kinases > Serine/threonine kinases > Other > MTOR
  Target-based classification of drugs > Enzymes > Transferases (EC2) > Phosphotransferase > PIK3C

[Cross-references]
  CAS: 1086062-66-9
  PubChem: 254741679
  ChEBI: 95093
  PDB-CCD: ZIG[PDBj]
